Proposed side activity of PanB
Experimental and Metabolic Modeling Evidence for a Folate-Cleaving Side-Activity of Ketopantoate Hydroxymethyltransferase (PanB). Jennifer J. Thiaville, et al. Front Microbiol. 2016;7:431. PMC4814558, F3

Proposed side activity of PanB. PanB initiates normal carbon transfer to α-ketoisovalerate to form the initial adduct which then subsequently undergoes aberrant hydrolytic attack to cleave the glutaminyl-p-ABA group from the pterin system. The resulting adduct can cleave by path A which generates 2-dehydropantoate and H4-HMPterin. In path B, hydrolytic cleavage releases unchanged α-ketoisovalerate and produces the bis-hydroxymethyl intermediate that spontaneously decomposes to formaldehyde and H4-HMPterin. Subsequent redox steps would convert the H4-HMPterin to H2-HMPterin for re-entry into the biosynthetic pathway.
